Caption: Schematic synthesis pathway of PAMAM–PBEP–PMP–FA multi-arm block co-polymer and subsequent self-assembly into supramolecular micelles. Adapted from [] with permission from The Royal Society of Chemistry. PAMAM: poly(amido amine), PBEP: polybutadiene-block-poly(ethyl ethylene phosphate), PMP: poly(2-methoxy phospholane), FA: folic acid.
Paper: Main-Chain Phosphorus-Containing Polymers for Therapeutic Applications. Paul Strasser, et al. Molecules. 2020 Apr;25(7):1716. PMC7181247, F28
Pathway figure: Schematic synthesis pathway of PAMAM–PBEP–PMP–FA multi-arm block co-polymer and subsequent self-assembly into supramolecular micelles
